Caption: KTZG-bioactive compounds and NAFLD-related target screening. (a) KTZG-bioactive compound network. (b) Screening of the protein-targeted KTZG for NAFLD treatment. KTZG: Kangtaizhi granule; NAFLD: nonalcoholic fatty liver disease.
Paper: Kangtaizhi Granule Alleviated Nonalcoholic Fatty Liver Disease in High-Fat Diet-Fed Rats and HepG2 Cells via AMPK/mTOR Signaling Pathway. Jiaxin Zhang, et al. J Immunol Res. 2020;2020:3413186. PMC7455821, F1
Pathway figure: KTZG-bioactive compounds and NAFLD-related target screening
